Automatic matches of the figure's words to Homo sapiens gene names (unchecked): EGF, TGFA, BTC

Caption: Simplified model illustrating PDGFRα functions in elastogenesis. Previous studies have shown that PDGFA is essential for migration and survival of PDGFRαpos cells during embryonic development (; ). The current study revealed the cell type-specific function of PDGFRα during alveologenesis. Postnatal PDGFRα is crucial in the regulation of elastogenesis, which involves EGF and TGFβ signaling. Arrows indicate positive regulation. Lines indicate inhibition.
Paper: Secondary crest myofibroblast PDGFRα controls the elastogenesis pathway via a secondary tier of signaling networks during alveologenesis. Changgong Li, et al. Development. 2019 Aug 1;146(15):dev176354. PMC6703710, F10
Pathway figure: Simplified model illustrating PDGFRA functions in elastogenesis
